MNXR148977: beta-galactosidase

Reaction: 3-keto-beta-D-galactose + beta-D-glucose = 3-Ketolactose + H2O
Not balanced or not checked.
Compounds:
- 3-keto-beta-D-galactose (MNXM1103441; chebi:27453), C6H10O6, charge 0, SMILES O=C1[C@@H](O)[C@H](O)O[C@H](CO)[C@@H]1O
- beta-D-glucose (MNXM1364060; chebi:15903), C6H12O6, charge 0, SMILES OC[C@H]1O[C@@H](O)[C@H](O)[C@@H](O)[C@@H]1O
- 3-Ketolactose (MNXM734903; keggG:G10531)
- H2O (WATER; mnx:WATER), H2O, charge 0, SMILES [H]O[H]
EC numbers: 3.2.1.23 (beta-galactosidase)

The same reaction in each source database:
- KEGG R06144: 3-Ketolactose + H2O <=> 3-Keto-beta-D-galactose + beta-D-Glucose
